MNXR146435: sirohydrochlorin ferrochetalase (mycobactin)

Reaction: siroheme (MNXM1104857) + a mycobactin (MNXM62700) = Iron(II) mycobactin T (MNXM5791) + sirohydrochlorin (MNXM740871)
Not balanced or not checked.
Compounds:
- siroheme (MNXM1104857; chebi:60052), C42H36FeN4O16, charge -8, SMILES C[C@@]1(CC(=O)[O-])C2=CC3=[N+]4C(=CC5=C(CCC(=O)[O-])C(CC(=O)[O-])=C6C=C7[C@@H](CCC(=O)[O-])[C@](C)(CC(=O)[O-])C8=[N+]7[Fe-2]4(N2C(=C8)[C@H]1CCC(=O)[O-])N56)C(CCC(=O)[O-])=C3CC(=O)[O-]
- a mycobactin (MNXM62700; metacycM:CPD-18345), C38H56N5O10*, charge 0, SMILES [*]CCCCCCCCCC/C=C/C(=O)N(O)CCCCC(NC(=O)C1COC(C2=CC=CC=C2O)=N1)C(=O)OCCC(=O)NC1CCCCN(O)C1=O
- Iron(II) mycobactin T (MNXM5791; biggM:fmcbtt)
- sirohydrochlorin (MNXM740871; chebi:58351), C42H38N4O16, charge -8, SMILES C[C@@]1(CC(=O)[O-])/C2=C/C3=C(CC(=O)[O-])C(CCC(=O)[O-])=C(/C=C4\N=C(/C=C5\N/C(=C\C(=N2)[C@H]1CCC(=O)[O-])[C@@](C)(CC(=O)[O-])[C@@H]5CCC(=O)[O-])C(CC(=O)[O-])=C4CCC(=O)[O-])N3

The same reaction in each source database:
- BiGG SHCHF3: 3 H+ + Siroheme C42H36FeN4O16 + Mycobactin T = Sirohydrochlorin + Iron(II) mycobactin T
- ModelSEED rxn10789 (sirohydrochlorin ferrochetalase (mycobactin); SHCHF3): Sirohydrochlorin + Iron(II) mycobactin T = 4 H+ + Siroheme + mycobactin T
